PRLH
Organism: Homo sapiens
Identifier: P81277
Protein name: Prolactin-releasing peptide

Regulation collected from pathway and interaction resources:
Signalling regulators without a cited paper, each activates PRLH: CCK [Wang]

Intercellular roles and location: ecm, extracellular, intracellular, ligand, secreted